# budesonide
Type: synthetic organic, approved drug

Targets:
1. Glucocorticoid receptor [NR3C1] (agonist, selective; pEC50 7.9; human; PMID 21880489)
2. Glucocorticoid receptor [NR3C1] (agonist, non-selective; pEC50 7.4; human; PMID 28937774)
3. Mineralocorticoid receptor [NR3C2] (agonist, non-selective; pEC50 7.8; human; PMID 28937774)
4. Progesterone receptor [PGR] (agonist, non-selective; pEC50 7.6; human; PMID 28937774)
5. Progesterone receptor [PGR] (agonist, non-selective; pEC50 7.2; human; PMID 28937774)